A glycan

[Properties]
- Mass: 990.9
- Composition: (Glc)6

Name of this glycan: Maltohexaose
KEGG glycan G00755
Also called: (Glc)6

[Comment]
- Same as: C01936

[Cross-references]
- CCSD
- :
- 3800
- 12530
- 16035
- 18019
- 18349
- 19889
- 23192
- 23287
- 23373
- 23376
- 24205
- GlyTouCan:
- G03116ET
- JCGGDB:
- JCGG-STR018827

[References]
- Danelon C et al. Probing the orientation of reconstituted maltoporin channels at the single-protein level. J Biol Chem 278:35542-51 (2003) PMID:12835320
